Protein: Ncam1 (neural cell adhesion molecule 1)
Species: Rattus norvegicus
Database: PhosphoSitePlus regulatory sites
Protein type: Cell adhesion; Membrane protein, GPI anchor; Membrane protein, integral; Motility/polarity/chemotaxis
UniProt: P13596

Modified sites with a known effect (2):
- Y744 phosphorylation: VVMDITCyFLNKCGL | process: cell growth, altered | PMID 20605779
- S784 phosphorylation: AAFSKDEsKEPIVEV | function: molecular association, regulation | protein binding: CRMP-2 (induced) | PMID 23377853
